A mathematical model (Rattus)

Compartments: Cytosol (size 1) GO:0005829; Endoplasmic_Reticulum (size 1) GO:0005790

Species
- CaER [Endoplasmic_Reticulum]: initial 0; CHEBI:29108
- Ca_Cyt [Cytosol]: initial 0; CHEBI:29108

Reactions
1. Jch: CaER [Endoplasmic_Reticulum] => Ca_Cyt [Cytosol]
   rate = Fch_0 * p1 * p2 * p3
   with Fch_0 = 8
   GO:0006816, GO:0051482
2. Jleak: CaER [Endoplasmic_Reticulum] => Ca_Cyt [Cytosol]
   rate = Fleak
   with Fleak = 0.5
   GO:0007204, GO:0006816
3. Jpump: Ca_Cyt [Cytosol] => CaER [Endoplasmic_Reticulum]
   rate = Fpump_0 * Ca_Cyt / (Kpump + Ca_Cyt)
   with Fpump_0 = 2, Kpump = 0.1
   GO:0051481, GO:0006816

Rules and equations
- n = n0 * (exp((-kbN) * time) + kappa * (1 - exp((-kbN) * time)))
- p1 = p11 + p12 * n / (K1 + n)
- p2 = Ca_Cyt / (K2 + Ca_Cyt)
- d(p3)/dt = -k31 * Ca_Cyt * p3 + k31 * K3 * (1 - p3)

Parameters
n0 = 1; kbN = 0.5; kappa = 5; p11 = 0.2; p12 = 0.8; K1 = 5; K2 = 0.7; p3 = 0.95; k31 = 0.5; K3 = 0.7

This is Oxhamre2005_Ca_oscillation (BioModels BIOMD0000000047).

Organism: Rattus
Publication: PMID 15596518
Annotated as: KEGG rno04020, GO:0048016, GO:0019722

The model should reproduce the figure 1C of the article (successfully reproduced in MathSBML). If your software does not support the variable "time", you can replace the assignmentRule:
n = n0 * [ exp(-kbN*time) + kappa * (1 - exp(-kbN*time))]
by
n = n0 * kappa